Possible Homo sapiens genes, matched automatically to the figure's text: TNF, LTA, LTBR, FAS, TAC1, CD40

Caption: Various members of the TNF receptor super-family utilize the NF-κB signaling pathway to effect diverse physiological responses through NF-κB dependent gene expression program. The stimulus-specificity of the cellular response and the functional interaction of distinct stimuli via the NF-κB signaling system is the focus of this review.
Paper: Crosstalk via the NF-κB Signaling System. Soumen Basak, et al. Cytokine Growth Factor Rev. ;19(3-4):187-197. PMC2675004, F1
Pathway figure: Crosstalk via the NFKB Signaling System
